Reaction: H2O + Carbobenzoxy-Gly-Tyr <-> Tyrosine + Carbobenzoxy-Gly (SABIO-RK)
MetaNetX Reaction: MNXR130658

Bos taurus: carboxypeptidase A (EC 3.4.17.1), CPA1 (P00730). Source: A novel rat carboxypeptidase, CPA2: characterization, molecular cloning, and evolutionary implications on substrate specificity in the carboxypeptidase gene family (PMID 3182871).
  - H2O + Carbobenzoxy-Gly-Tyr => Carbobenzoxy-Gly + Tyrosine; tissue pancreas; rate law Michaelis-Menten; pH 7.5, 25 °C; kcat/Km(Carbobenzoxy-Gly-Tyr) 4.1e+04 M^-1 s^-1, kcat 16 ± 0.6 s^-1, Km(Carbobenzoxy-Gly-Tyr) 0.000394 ± 2.9e-05 M
Helicoverpa armigera: carboxypeptidase A (EC 3.4.17.1).
  - Carbobenzoxy-Gly-Tyr + H2O => Carbobenzoxy-Gly + Tyrosine; rate law Michaelis-Menten; recombinant; pH 8, 25 °C; kcat/Km(Carbobenzoxy-Gly-Tyr) 2.01e+05 M^-1 s^-1, Km(Carbobenzoxy-Gly-Tyr) 0.000289 ± 6.8e-05 M, kcat 58.2 ± 4.2 s^-1
Homo sapiens: carboxypeptidase A2 (EC 3.4.17.15).
  - Carbobenzoxy-Gly-Tyr + H2O => Tyrosine + Carbobenzoxy-Gly; rate law Michaelis-Menten; recombinant; pH 7.5, 25 °C; kcat/Km(Carbobenzoxy-Gly-Tyr) 5.6 M^-1 s^-1, kcat 9.7 ± 0.6 s^-1, Km(Carbobenzoxy-Gly-Tyr) 0.000175 ± 1e-05 M
  - H2O + Carbobenzoxy-Gly-Tyr => Tyrosine + Carbobenzoxy-Gly; rate law Michaelis-Menten; recombinant; pH 8, 25 °C; kcat/Km(Carbobenzoxy-Gly-Tyr) 5.6e+04 M^-1 s^-1, kcat 9.7 ± 1.3 s^-1, Km(Carbobenzoxy-Gly-Tyr) 0.000175 ± 1e-05 M
Rattus norvegicus: carboxypeptidase A (EC 3.4.17.1), Cpa1 (P00731). Source: A novel rat carboxypeptidase, CPA2: characterization, molecular cloning, and evolutionary implications on substrate specificity in the carboxypeptidase gene family (PMID 3182871).
  - Carbobenzoxy-Gly-Tyr + H2O => Carbobenzoxy-Gly + Tyrosine; tissue pancreas; rate law Michaelis-Menten; pH 7.5, 25 °C; kcat 14.4 ± 0.7 s^-1, Km(Carbobenzoxy-Gly-Tyr) 0.000143 ± 2.4e-05 M, kcat/Km(Carbobenzoxy-Gly-Tyr) 1e+05 M^-1 s^-1
Rattus norvegicus: carboxypeptidase A2 (EC 3.4.17.15), Cpa2 (P19222). Source: A novel rat carboxypeptidase, CPA2: characterization, molecular cloning, and evolutionary implications on substrate specificity in the carboxypeptidase gene family (PMID 3182871).
  - Carbobenzoxy-Gly-Tyr + H2O => Tyrosine + Carbobenzoxy-Gly; tissue pancreas; rate law Michaelis-Menten; pH 7.5, 25 °C; kcat/Km(Carbobenzoxy-Gly-Tyr) 9.9e+04 M^-1 s^-1, Km(Carbobenzoxy-Gly-Tyr) 0.000145 ± 1e-05 M, kcat 14.4 ± 0.3 s^-1
Also curated for: Helicoverpa armigera EC 3.4.17.1 carboxypeptidase A (PMID 12846836); Homo sapiens EC 3.4.17.15 carboxypeptidase A2 (PMID 12846836); Homo sapiens EC 3.4.17.15 carboxypeptidase A2 (PMID 9450539).